Glutathione Metabolism in Mus musculus
Subsystem of iMM1415, a genome-scale metabolic model of Mus musculus. It holds 11 reactions and 16 genes.

1. Alanyl aminopeptidase (cys-gly), EC 3.4.11.2, 3.4.13.18, 3.4.11.23, 3.4.11.1, 3.4.13.-
   Cys Gly C5H10N2O3S + H2O -> L-Cysteine + Glycine  (cytosol)
   Genes: Anpep

2. Gamma-glutamylcysteine synthetase, EC 6.3.2.2
   ATP C10H12N5O13P3 + L-Cysteine + L-Glutamate -> ADP C10H12N5O10P2 + Gamma-L-Glutamyl-L-cysteine + H+ + Phosphate  (cytosol)
   Genes: Gclc and Gclm

3. Glutathione synthetase, EC 6.3.2.3
   ATP C10H12N5O13P3 + Gamma-L-Glutamyl-L-cysteine + Glycine -> ADP C10H12N5O10P2 + Reduced glutathione + H+ + Phosphate  (cytosol)
   Genes: Gss

4. Glutathione peridoxase, EC 1.11.1.9
   2 Reduced glutathione + Hydrogen peroxide <-> Oxidized glutathione + 2 H2O  (cytosol)
   Genes: Prdx2 or Prdx1 or Gpx2 or Gpx1 or Prdx1 or Gpx1 or Prdx1 or Prdx2 or Gpx4 or Prdx2

5. Glutathione transport into mitochondria
   ATP C10H12N5O13P3 [cytosol] + Reduced glutathione [cytosol] + H2O [cytosol] <-> ADP C10H12N5O10P2 [cytosol] + Reduced glutathione [mitochondria] + H+ [cytosol] + Phosphate [cytosol]

6. Glutathione peroxidase  mitochondria, EC 1.11.1.9
   2 Reduced glutathione + Hydrogen peroxide <-> Oxidized glutathione + 2 H2O  (mitochondria)
   Genes: Prdx3 or Prdx3 or Gpx4

7. G-glutamyltransferase (e)
   L-Alanine [cytosol] + Reduced glutathione [cytosol] -> Cys Gly C5H10N2O3S [extracellular space] + 5 L Glutamyl L alanine C8H13N2O5 [extracellular space]
   Genes: 2679 or Ggt1 or Ggt1 or Ggt1

8. Alanyl aminopeptidase (cys-gly) (e), EC 3.4.11.2, 3.4.13.18, 3.4.11.23, 3.4.11.1, 3.4.13.-
   Cys Gly C5H10N2O3S + H2O -> L-Cysteine + Glycine  (extracellular space)
   Genes: Anpep

9. Gamma-glutamylcyclotransferase
   5 L Glutamyl L alanine C8H13N2O5 [extracellular space] -> 5-Oxoproline [cytosol] + L-Alanine [cytosol]
   Genes: 2655

10. 5-Oxoproline amidohydrolase (ATP-hydrolysing) (ir), EC 3.5.2.9
   5-Oxoproline + ATP C10H12N5O13P3 + 2 H2O -> ADP C10H12N5O10P2 + L-Glutamate + H+ + Phosphate  (cytosol)
   Genes: Oplah

11. Glutathione peroxidase, EC 1.11.1.9
   2 Reduced glutathione + Hydrogen peroxide <-> Oxidized glutathione + 2 H2O  (extracellular space)
   Genes: Gpx3 or Gpx6